YbeY Controls the Type III and Type VI Secretion Systems and Biofilm Formation through RetS in Pseudomonas aeruginosa
YbeY Controls the Type III and Type VI Secretion Systems and Biofilm Formation through RetS in Pseudomonas aeruginosa. Yushan Xia, et al. Appl Environ Microbiol. 2021 Mar;87(5):e02171-20. PMC8090875, F7

Roles of YbeY/YbeZ in P. aeruginosa. YbeY/YbeZ are involved in the maturation of 16S rRNA and ribosome assembly (). Meanwhile, YbeY influences the levels of multiple sRNAs. One of the direct regulatory targets of YbeY is the sRNA ReaL. ReaL binds to the 5′-untranslated region of the rpoS mRNA, inhibiting its translation (). RpoS is an alternative sigma factor that has been demonstrated to contribute to bacterial responses to oxidative stresses by activating the expression of the major catalase KatA in P. aeruginosa (). YbeY directly degrades ReaL, thereby positively regulating the expression of RpoS (). In addition, YbeY and YbeZ control the expression of the T3SS and T6SS genes as well as biofilm formation through the RetS-GacS/GacA-RsmY/Z-RsmA pathway. YbeY and YbeZ repress the transcription of retS through an unknown mechanism. RetS directly binds to GacS, which inhibits the phosphorelay-dependent activation of GacA. GacA activates the expression of two sRNAs, RsmY and RsmZ, that antagonize the function of RsmA. RsmA is a posttranscriptional regulator that activates the expression of the T3SS genes and represses the expression of the T6SS genes as well as the extracellular polysaccharide biosynthesis pel and psl genes, which are important for biofilm formation ().
